MNXR199292: reaction in the MetaNetX namespace

Reaction: 10-hydroxystrychnine (MNXM1411825) = beta-colubrine (MNXM491847)
Not balanced or not checked.

The same reaction in each source database:
- KEGG R13339: 10-Hydroxystrychnine <=> beta-Colubrine
